(12Z,15Z,18Z,21Z,24Z,27Z)-triacontahexaenoyl-CoA (cpd40431) in ModelSEED biochemistry

formula C51H78N7O17P3S, charge -4; SMILES CC/C=C\C/C=C\C/C=C\C/C=C\C/C=C\C/C=C\CCCCCCCCCCC(=O)SCCNC(=O)CCNC(=O)[C@H](O)C(C)(C)COP(=O)([O-])OP(=O)([O-])OC[C@H]1O[C@@H](n2cnc3c(N)ncnc32)[C@H](O)[C@@H]1OP(=O)([O-])[O-]; InChIKey CPVCHMGNFDZZTI-OOTIUQQPSA-J

Synonyms: (12Z,15Z,18Z,21Z,24Z,27Z)-triacontahexaenoyl-coenzyme A(4-); 3'-phosphonatoadenosine 5'-{3-[(3R)-3-hydroxy-2,2-dimethyl-4-({3-[(2-{[(12Z,15Z,18Z,21Z,24Z,27Z)-triconta-12,15,18,21,24,27-hexaenoyl]sulfanyl}ethyl)amino]-3-oxopropyl}amino)-4-oxobutyl] diphosphate}; C30:6(omega-3)-CoA(4-); all-cis-(omega-3)-triacontahexaenoyl-CoA(4-)

ChEBI 74315

Formed in:
- NADPH + H+ + (2E,12Z,15Z,18Z,21Z,24Z,27Z)-triacontaheptaenoyl-CoA => NADP + (12Z,15Z,18Z,21Z,24Z,27Z)-triacontahexaenoyl-CoA (rxn51022)
Consumed in:
- H+ + Malonyl-CoA + (12Z,15Z,18Z,21Z,24Z,27Z)-triacontahexaenoyl-CoA <=> CoA + CO2 + 3-oxo-(14Z,17Z,20Z,23Z,26Z,29Z)-dotriacontahexaenoyl-CoA (rxn50584)